iIS312_Epimastigote: *Tyrosine Metabolism
Organism: Trypanosoma cruzi Dm28c
1 reaction and 2 genes.

1. Tyrosine transaminase  irreversible  mitochondrial (TYRTAim), EC 2.6.1.57, 2.6.1.5, 2.6.1.9, 2.6.1.1
   3-(4-Hydroxyphenyl)pyruvate + L-Glutamate <-> 2-Oxoglutarate + L-Tyrosine  (mitochondria)
   Genes: TCDM_00869 or TCDM_03633

Genes: TCDM_00869, TCDM_03633